Kinetic measurements of one enzymatic reaction
Ashbya gossypii: Xaa-Pro aminopeptidase (EC 3.4.11.9), AGOS_ACL028W (Q75CD7). Source: Structure of the human aminopeptidase XPNPEP3 and comparison of its in vitro activity with Icp55 orthologs: Insights into diverse cellular processes (PMID 28476889).
  - forward direction; cofactor Mn2+; rate law Michaelis-Menten; recombinant; 55 °C; concentration(Mn2+) 0.001 M, concentration(Tyr-Pro-Ala) 0.002 to 0.005 M, Km(Tyr-Pro-Ala) 0.00024 ± 6e-05 M, kcat 14 ± 0.52 s^-1
Gibberella zeae: Xaa-Pro aminopeptidase (EC 3.4.11.9), FGRAMPH1_01T27409 (I1RY72). Source: Structure of the human aminopeptidase XPNPEP3 and comparison of its in vitro activity with Icp55 orthologs: Insights into diverse cellular processes (PMID 28476889).
  - forward direction; cofactor Mn2+; rate law Michaelis-Menten; recombinant; 55 °C; concentration(Tyr-Pro-Ala) 0.002 to 0.005 M, Km(Tyr-Pro-Ala) 0.0001 ± 1e-05 M, kcat 7.61 ± 0.18 s^-1, concentration(Mn2+) 0.001 M
Homo sapiens: Xaa-Pro aminopeptidase (EC 3.4.11.9), XPNPEP3 (Q9NQH7). Source: Structure of the human aminopeptidase XPNPEP3 and comparison of its in vitro activity with Icp55 orthologs: Insights into diverse cellular processes (PMID 28476889).
  - forward direction; cofactor Mn2+; rate law Michaelis-Menten; recombinant; 55 °C; concentration(Tyr-Pro-Ala) 0.002 to 0.005 M, concentration(Mn2+) 0.001 M, kcat 41.7 ± 2.9 s^-1, Km(Tyr-Pro-Ala) 0.00055 ± 0.00012 M

Reaction: H2O + Tyr-Pro-Ala <-> Tyrosine + Pro-Ala (SABIO-RK)